A lipid-related gene of Rattus norvegicus (LIPID MAPS Proteome Database).

EC Number: 1.14.13.30
Catalytic Activity: (6Z,8E,10E,14Z)-(5S,12R)-5,12-dihydroxyicosa- 6,8,10,14-tetraenoate + NADPH + O(2) = (6Z,8E,10E,14Z)-(5S,12R)- 5,12,20-trihydroxyicosa-6,8,10,14-tetraenoate + NADP(+) + H(2)O
Cofactor: Name=heme; Xref=ChEBI:CHEBI:30413; Evidence= ;
Enzyme Regulation: Inhibited by carbon monoxide (CO)
Function: Cytochromes P450 are a group of heme-thiolate monooxygenases. This enzyme requires molecular oxygen and NADPH for the omega-hydroxylation of LTB4, a potent chemoattractant for polymorphonuclear leukocytes (By similarity)
Pathway: Lipid metabolism; leukotriene B4 degradation.
Similarity: Belongs to the cytochrome P450 family
Subcellular Location: Endoplasmic reticulum membrane {ECO:0000250}; Single-pass membrane protein . Microsome membrane ; Single-pass membrane protein .
KEGG pathways: Arachidonic acid metabolism; Metabolic pathways
GO function: alpha-tocopherol omega-hydroxylase activity (IEA); heme binding (IEA); iron ion binding (IEA); leukotriene-B4 20-monooxygenase activity (IEA)
GO component: endoplasmic reticulum (IEA); integral component of membrane (IEA)
Domains: Cytochrome P450; Cytochrome P450, E-class, group I; Cytochrome P450, conserved site

This is Cyp4f18, cytochrome P450, family 4, subfamily f, polypeptide 18 (Rattus norvegicus).